Kinetic measurements of one enzymatic reaction
Bacillus subtilis: unspecific monooxygenase (EC 1.14.14.1), cypB (O08336). Source: Expression, purification, and characterization of Bacillus subtilis cytochromes P450 CYP102A2 and CYP102A3: flavocytochrome homologues of P450 BM3 from Bacillus megaterium (PMID 15122913).
  - forward direction; rate law Michaelis-Menten; recombinant; pH 7.4, 30 °C; concentration(unknown compound) 1e-08 to 1e-07 M, Km(15-Methyl-palmitic acid) 6.83e-05 ± 1.59e-05 M, concentration(NADPH) 0.0002 M, concentration(15-Methyl-palmitic acid) 0 to 0.001 M, kcat 64.08 ± 6.917 s^-1, Kd(15-Methyl-palmitic acid) 6.26e-05 ± 2.7e-06 M
Bacillus subtilis: unspecific monooxygenase (EC 1.14.14.1), cypD (O08394). Source: Expression, purification, and characterization of Bacillus subtilis cytochromes P450 CYP102A2 and CYP102A3: flavocytochrome homologues of P450 BM3 from Bacillus megaterium (PMID 15122913).
  - forward direction; rate law Michaelis-Menten; recombinant; pH 7.4, 30 °C; Kd(15-Methyl-palmitic acid) 0.000114 ± 1.1e-05 M, kcat 101.8 ± 8.333 s^-1, concentration(NADPH) 0.0002 M, concentration(unknown compound) 1e-08 to 1e-07 M, Km(15-Methyl-palmitic acid) 5.68e-05 ± 1.11e-05 M, concentration(15-Methyl-palmitic acid) 0 to 0.001 M

Reaction: H+ + NADPH + O2 + 15-Methyl-palmitic acid <-> H2O + NADP+ + Hydroxylated 15-methyl-palmitic acid (SABIO-RK)